SYN3
Organism: Homo sapiens
Identifier: O14994
Protein name: Synapsin-3

Regulation collected from pathway and interaction resources:
CDK1 (Cyclin-dependent kinase 1) activates SYN3 [HPRD, NetworKIN, PhosphoSite, SIGNOR, iPTMnet, phosphoELM; PMID 14732590, 17570479]
MAPK3 (Mitogen-activated protein kinase 3) activates SYN3 [HPRD, PhosphoNetworks, PhosphoSite, SIGNOR, iPTMnet, phosphoELM; PMID 14732590]
TP63 (Tumor protein 63) induces transcription of SYN3 [HTRI, HTRIdb, ReMap, DoRothEA confidence B; PMID 17521434]
Phosphorylation at Ser470 by CDK1 [HPRD, KEA, PhosphoSite, SIGNOR, phosphoELM; PMID 14732590]; MAPK3 [HPRD, KEA, PhosphoNetworks, PhosphoSite, SIGNOR, phosphoELM; PMID 14732590]

Intercellular roles and location: intracellular